Curated chemical-gene interactions, Comparative Toxicogenomics Database
Organism: Rattus norvegicus

The compound results in increased phosphorylation of protein:
- H2ax (PMID 37527026)

The compound results in increased expression of protein:
- Mki67 (PMID 37527026)

Compound: methylethylnitrosamine (MeSH C017510)
